AZ 11645373
Mus musculus, Comparative Toxicogenomics Database, MeSH C516674

Effects on cell and tissue processes:
- AZ 11645373 inhibits the reaction [[Adenosine Triphosphate results in increased activity of P2RX7 protein] which results in increased organic cation transport], in Microglia, Cell Line (PMID 23431238)
